# endonuclease V
KEGG ortholog K21813
Symbol: ENDOV
EC: 3.1.26.-

## Functional classification
  KEGG Orthology (KO) > Brite Hierarchies > Protein families: genetic information processing > DNA repair and recombination proteins
  DNA repair and recombination proteins > Eukaryotic type > Other factors with a suspected DNA repair function > Nucleases

## Genes in model organisms
  Homo sapiens (human): ENDOV
  Mus musculus (house mouse): Endov
  Arabidopsis thaliana (thale cress): AT4G31150
  Rattus norvegicus (rat): Endov
  Schizosaccharomyces pombe (fission yeast): SPOM_SPAC1F12.06C
  Oryza sativa japonica (Japanese rice): 4341765

## Cross-references
  GO: 0016891

## References
  Morita Y et al. Human endonuclease V is a ribonuclease specific for inosine-containing RNA. Nat Commun 4:2273 (2013) doi:10.1038/ncomms3273
